# Sitravatinib
KEGG drug group DG03045

Class:
Antineoplastic
DG01918  Tyrosine kinase inhibitor
DG01917  Receptor tyrosine kinase inhibitor

Members:
D11140  Sitravatinib (USAN/INN)
D11541  Sitravatinib malate (USAN)

Comment:
ATC code: L01EX26
